iEC1368_DH5a: Carbohydrates and related molecules
Organism: Escherichia coli DH5[alpha]
1 reaction and 1 gene.
The model file names no subsystems; reactions are grouped by the subsystem or pathway that their identifiers have in BiGG, VMH, KEGG or MetaCyc, so a group may be only a fragment of its pathway.

1. Tartrate decarboxylase, EC 4.1.1.73
   H+ + L-tartrate -> CO2 + (R)-Glycerate  (cytosol)
   Genes: DmlA [locus_584]